# phosphonoacetate phosphonohydrolase
KEGG reaction R00318

[Equation]
Phosphonoacetate + H2O <=> Acetate + Orthophosphate

[Compounds]
* H2O (C00001, H2O)
* Orthophosphate (C00009, H3PO4)
* Acetate (C00033, C2H4O2)
* Phosphonoacetate (C05682, C2H5O5P)

[Substrate-product pairs]
* Acetate / Phosphonoacetate (RC01309)

[Pathways]
* Phosphonate and phosphinate metabolism (map00440)
* Metabolic pathways (map01100)
* Microbial metabolism in diverse environments (map01120)

[Enzymes]
* phosphonoacetate hydrolase (EC 3.11.1.2)

[Orthologs]
* phosphonoacetate hydrolase (phnA, K19670)

[Cross-references]
* RHEA: 16752
